# PTPRG
Organism: Homo sapiens
Identifier: P23470
Protein name: Receptor-type tyrosine-protein phosphatase gamma

Regulation collected from pathway and interaction resources:
PTPRG (Receptor-type tyrosine-protein phosphatase gamma) inhibits PTPRG [HINT, IntAct, Lit-BM-17, SIGNOR; PMID 15978577, 18058037, 21882820, 27539848, 19167335, 25624455]
CNTN3 (Contactin-3) acts on PTPRG [CellTalkDB, Cellinker; PMID 20133774]
CNTN4 (Contactin-4) acts on PTPRG [CellTalkDB, Cellinker, Fantom5, Ramilowski2015, connectomeDB2020, iTALK, talklr; PMID 20133774]
CNTN5 (Contactin-5) acts on PTPRG [Cellinker; PMID 20133774]
CNTN6 (Contactin-6) acts on PTPRG [Cellinker; PMID 20133774]
MYC (Myc proto-oncogene protein) inhibits PTPRG [SPIKE; PMID 17093053]
AR (Androgen receptor) regulates transcription of PTPRG [HTRIdb; PMID 20610535]
CTCF (Transcriptional repressor CTCF) induces transcription of PTPRG [PAZAR, ReMap, TRRUST, DoRothEA confidence A; PMID 21150880]
ESR1 (Estrogen receptor) induces transcription of PTPRG [DoRothEA-A, HTRIdb, PAZAR, RegNetwork, TRED, DoRothEA confidence A; PMID 18414489]
Binding partners, no direction known: CTNNB1 [HINT, IntAct, SPIKE; PMID 21112398, 19167335]

Intercellular roles and location: adhesion, cell adhesion, cell surface, extracellular, intracellular, plasma membrane, plasma membrane transmembrane, receptor, transmembrane, transmembrane predicted